N-propanoyl-gamma-L-glutamyl-L-orornithine-delta-lactam (cpd47690) in ModelSEED biochemistry

formula C13H20N3O5, charge -1, mass 298.318; SMILES CCC(=O)N[C@@H](CCC(=O)N[C@H]1CCCNC1=O)C(=O)[O-]; InChIKey VNSWWPNMBYKNSS-IUCAKERBSA-M

MetaCyc CPD-21646

Formed in:
- H2O + glorin => H+ + Ethanol + N-propanoyl-gamma-L-glutamyl-L-orornithine-delta-lactam (rxn57188)
Consumed in:
- H2O + N-propanoyl-gamma-L-glutamyl-L-orornithine-delta-lactam <=> Propionate + gamma-L-glutamyl-L-orornithine-delta-lactam (rxn59090)